An enzyme

## Reaction
* 1-phosphatidyl-1D-myo-inositol 3,4,5-trisphosphate + H2O = 1-phosphatidyl-1D-myo-inositol 4,5-bisphosphate + phosphate

## Reactions in KEGG
* 1-Phosphatidyl-1D-myo-inositol 3-phosphate + H2O <=> 1-Phosphatidyl-D-myo-inositol + Orthophosphate (R03363)
* Phosphatidylinositol-3,4,5-trisphosphate + H2O <=> 1-Phosphatidyl-D-myo-inositol 4,5-bisphosphate + Orthophosphate (R04513)

## Substrates
* 1-phosphatidyl-1D-myo-inositol 3,4,5-trisphosphate; H2O

## Products
* 1-phosphatidyl-1D-myo-inositol 4,5-bisphosphate; phosphate

## Pathways
* Inositol phosphate metabolism (map00562)
* Metabolic pathways (map01100)

This enzyme is phosphatidylinositol-3,4,5-trisphosphate 3-phosphatase.
EC 3.1.3.67
Class: Hydrolases > Acting on ester bonds > Phosphoric-monoester hydrolases
Systematic name: 1-phosphatidyl-1D-myo-inositol-3,4,5-trisphosphate 3-phosphohydrolase
Also called: PTEN (gene name); MMAC1 (gene name); phosphatidylinositol-3,4,5-trisphosphate 3-phosphohydrolase

## Comment
* Requires Mg2+. Does not dephosphorylate inositol 4,5-bisphosphate. This enzyme still works when the 2,3-bis(acyloxy)propyl group is removed, i.e., it hydrolyses Ins(1,3,4,5)P4 to Ins(1,4,5)P3

## Orthologs
* phosphatidylinositol-3,4,5-trisphosphate 3-phosphatase and dual-specificity protein phosphatase PTEN (PTEN, K01110): human PTEN; budding yeast TEP1; Arabidopsis PEN2, PEN3, PTEN1

## History
* EC 3.1.3.67 created 1999, modified 2002

## References
* Kabuyama Y et al. Purification and characterization of the phosphatidylinositol-3,4,5-trisphosphate phosphatase in bovine thymus. Eur J Biochem 238:350-6 (1996) PMID:8681945
* Maehama T and Dixon JE. The tumor suppressor, PTEN/MMAC1, dephosphorylates the lipid second messenger, phosphatidylinositol 3,4,5-trisphosphate. J Biol Chem 273:13375-8 (1998) PMID:9593664
